Candidate Homo sapiens genes, from OCR of the figure and alias matching: PARP14, CASP12, TIPARP, PARP4, PARP16, CASP6, PARP6, CASP2, CASP3, CASP4, OTULIN, PARP15, PARP2, PARP3, PARP1, TNFAIP3, CASP1, CYLD, FADD, CASP5, PARP11, CASP9, CASP10, TNFRSF1A, TRADD, TRAF2, UBE2N, TNKS, CASP14, CASP7, RIPK1, SHARPIN, RNF31, TNKS2, CASP8, NFKB1, RELA, PARP9, PARP10, PARP12, SPATA2, TAB2, NR2C2, PARP8, GZMM, TNF, NFKBIA

Caption: Ubiquitin chains and ubiquitin enzymes in the TNF-induced NF-κB and apoptosis pathways. Different linkage types of ubiquitin chains, Met 1-, Lys 11-, Lys 48-, and Lys 63-linked ubiquitin chains play a critical role in the TNF-induced canonical NF-κB and the TNFR complex II-dependent apoptosis pathways. Ubiquitin chains are generated by the E3 ligases, cIAP, LUBAC complex, and SCF-βTrCP. These ubiquitin chains are hydrolyzed by two DUBs, OTULIN and CYLD. A20 is a hybrid of E3 ligase and DUB. Ubiquitination of the substrates, including cIAPs, RIPK1, NEMO, and IκB-α, impacts on the downstream signaling pathways. The TNFR complex II-mediated apoptosis pathway includes RIPK1, TRADD, FADD, and Caspase 8. Activation of Caspase 8 leads to Caspase 3-dependent cleavage of PARP and apoptosis. The LUBAC complex (HOIP, SHARPIN, and HOIL-1L) and the CYLD–SPATA2 complex regulate the TNFR complex II-induced apoptosis pathway. E3 ligases are indicated in red, DUBs in purple, and transcription factors in green (see color version of this figure at www.tandfonline.com/ibmg).
Paper: Ubiquitin enzymes in the regulation of immune responses. Petra Ebner, et al. Crit Rev Biochem Mol Biol. 2017 Jul 4;52(4):425-460. PMC5490640, Figure 6
Pathway figure: Ubiquitin chains and ubiquitin enzymes in the TNF-induced NFKB and apoptosis pathways
